Caption: Metabolic pathway regulated by PKM2 in cancer cells. PKM2 is a less active isoform of the terminal glycolytic enzyme pyruvate kinase. The decreased enzymatic activity of PKM2 in the cytoplasm promotes the accumulation of upstream glycolytic intermediates and converts them into anabolic pathways. PKM2, pyruvate kinase muscle isozyme M2; P, phosphate; PEP, phosphoenolpyruvate; CoA, Coenzyme A; TCA, tricarboxylic acid; PPP, pentose phosphate pathway.
Paper: PKM2 and cancer: The function of PKM2 beyond glycolysis. GAOCHAO DONG, et al. Oncol Lett. 2016 Mar;11(3):1980-1986. PMC4774429, F1
Pathway figure: Metabolic pathway regulated by PKM2 in cancer cells
